Target: PFKFB1
Organism: Homo sapiens
Identifier: P16118
Protein name: 6-phosphofructo-2-kinase/fructose-2,6-bisphosphatase 1

Regulation collected from pathway and interaction resources:
AR (Androgen receptor) activates PFKFB1 [SPIKE; PMID 17721441]
Signalling regulators without a cited paper, each activates PFKFB1: GPI, PGK1, TPI1 [Wang]; PRKACA [KEGG, Reactome]; PRKAG2 [KEGG]
AR (Androgen receptor) induces transcription of PFKFB1 [TFactS; PMID 168]
E2F1 (Transcription factor E2F1) induces transcription of PFKFB1 [TFactS; PMID 12139485]
NCOR1 (Nuclear receptor corepressor 1) induces transcription of PFKFB1 [IntAct; PMID 26120082]
SREBF1 (Sterol regulatory element-binding protein 1) induces transcription of PFKFB1 [ExTRI, NTNU.Curated; PMID 16614080]
Binding partners, no direction known: GCK [LMPID, Lit-BM-17, SPIKE; PMID 11522786, 17145710]; PFKFB1 [HINT, HuRI, IntAct; PMID 12379646, 25416956, 32296183]; PFKFB4 [HINT, HuRI, IntAct; PMID 33961781, 32296183]

Intercellular roles and location: intracellular